Metabolic profile of the PEP-pyruvate-oxaloacetate node for B
Comparison of Isomerase and Weimberg Pathway for γ-PGA Production From Xylose by Engineered Bacillus subtilis. Birthe Halmschlag, et al. Front Bioeng Biotechnol. 2019;7:476. PMC6985040, F6

Metabolic profile of the PEP-pyruvate-oxaloacetate node for B. subtilis WB growing on xylose. The metabolite concentrations from the central carbon metabolism for the three growth phases as indicated in 4 are given. Samples were taken after 9, 11, and 14 h for phase I, II, and III, respectively. Cultivations were carried out in triplicates. The bar graphs represent the mean. The error bar indicates the standard deviation. CitZ, citrate synthase; MaeA, malic enzyme; MalS, malic enzyme; Mdh, malate dehydrogenase; MleA, malic enzyme; PdhABCD, pyruvate dehydrogenase; PckA, phosphoenolpyruvate carboxykinase; PPP, pentose phosphate pathway; PycA, pyruvate carboxylase; PykA, pyruvate kinase; YtsJ, malic enzyme (modified from Meyer and Stülke, ). 2OG, 2-oxoglutarate; DHAP, dihydroxyacetone phosphate; F6P, fructose-6-phosphate; FBP, fructose-bisphosphate; G6P, glucose-6-phosphate; GAP, D-glyceraldehyde 3-phosphate; R5P, ribose-5-phosphate; S7P, sedoheptulose-7-phosphate.
